A pathway in Caenorhabditis elegans.

Interactions (the order is not curated; it follows the arrows of the diagram):
1. GABA leads to gbb-1
2. gbb-1 leads to egl-30
3. egl-30 leads to egl-8
4. egl-8 leads to pkc-1:unc-13 complex
5. pkc-1:unc-13 complex leads to [Acetylcholine release]
6. Acetylcholine leads to (gar-3, gar-2 (gar-3))
7. Dopamine leads to dop-1
8. Dopamine leads to dop-3
9. dop-3 leads to goa-1
10. goa-1 inhibits pkc-1:unc-13 complex
11. Serotonin leads to ser-4
12. ser-4 leads to goa-1
13. ric-8 leads to egl-30
14. egl-16 (sdc-1) inhibits egl-30
15. egl-10 inhibits goa-1
16. dgk-1 inhibits pkc-1:unc-13 complex
17. ric-8 leads to gsa-1
18. gsa-1 leads to acy-1
19. acy-1 leads to pkc-1:unc-13 complex
20. kin-2 inhibits pkc-1:unc-13 complex

Genes and proteins (18): dop-3, egl-10, pkc-1, kin-2, gar-3, dop-1, ric-8, ser-4, dgk-1, goa-1, unc-13, gsa-1, gbb-1, sdc-1, egl-8, gpb-2, acy-1, egl-30

Metabolites: Acetylcholine (CHEBI:15355), Dopamine (CHEBI:18243), GABA (CHEBI:16865), Serotonin (CHEBI:28790)

Pathway name: Neurotransmitter release in cholinergic motor neurons
Organism: Caenorhabditis elegans. WikiPathways WP1401.
Classified as: neuron-to-neuron signaling pathway via the chemical synapse

G-protein signaling pathways regulating neurotransmitter release in cholinergic motor neurons. Adapted from Fox  et al. BMC Genomics 2005 6:42.

Linked pathways: Acetylcholine release
References:
- Fox RM et al. (2005) A gene expression fingerprint of C. elegans embryonic motor neurons. BMC Genomics. PMID 15780142